Organism: Methylocella silvestris (strain DSM 15510 / CIP 108128 / LMG 27833 / NCIMB 13906 / BL2)

Sub-pathway: L-isoleucine from 2-oxobutanoate
Step 2 of 4: Ketol-acid reductoisomerase (NADP(+)), gene ilvC (Msil_3011), UniProt B8EKP4, EC 1.1.1.86
  (2R)-2,3-dihydroxy-3-methylbutanoate + NADP(+) = (2S)-2-acetolactate + NADPH + H(+) [RHEA:22068]
  (2R,3R)-2,3-dihydroxy-3-methylpentanoate + NADP(+) = (S)-2-ethyl-2-hydroxy-3-oxobutanoate + NADPH + H(+) [RHEA:13493]
  Cofactors: Mg(2+)
  Evidence for the pathway: by sequence model
Step 3 of 4: Dihydroxy-acid dehydratase, gene ilvD (Msil_3234), UniProt B8EQC8, EC 4.2.1.9
  (2R)-2,3-dihydroxy-3-methylbutanoate => 3-methyl-2-oxobutanoate + H2O [RHEA:24809]
  (2R,3R)-2,3-dihydroxy-3-methylpentanoate => (S)-3-methyl-2-oxopentanoate + H2O [RHEA:27694]
  Cofactors: [2Fe-2S] cluster, Mg(2+)
  Function: Functions in the biosynthesis of branched-chain amino acids. Catalyzes the dehydration of (2R,3R)-2,3-dihydroxy-3-methylpentanoate (2,3-dihydroxy-3-methylvalerate) into 2-oxo-3-methylpentanoate (2-oxo-3-methylvalerate) and of (2R)-2,3-dihydroxy-3-methylbutanoate (2,3-dihydroxyisovalerate) into 2-oxo-3-methylbutanoate (2-oxoisovalerate), the penultimate precursor to L-isoleucine and L-valine, respectively.
  Evidence for the pathway: by sequence model

Pathway: L-isoleucine biosynthesis (amino-acid biosynthesis) in Methylocella silvestris (strain DSM 15510 / CIP 108128 / LMG 27833 / NCIMB 13906 / BL2).
